Ligand: MTNR1A
Organism: Homo sapiens
Protein name: Melatonin receptor type 1A

Receptors in cell-cell communication lists:
1. GNAI2 (Guanine nucleotide-binding protein G(i) subunit alpha-2): listed by Baccin 2019 (via LIANA), OmniPath ligrecextra; most lists have ligand and receptor the other way round; PMID 10598579, 17145710, 17215244
2. CALR (Calreticulin): listed by Cellinker (via LIANA); most lists have ligand and receptor the other way round